Compound: D-Glucoside
KEGG compound C01798

Properties:
Formula: C6H11O6R

Reactions:
D-Glucoside + Ferricytochrome c <=> 3-Dehydro-D-glucoside + Ferrocytochrome c (R13010, EC 1.1.2.11)
1,2-beta-D-Glucan + D-Glucoside <=> 1,2-beta-D-Glucan + beta-D-Glucosyl-(1->2)-D-glucoside (R13124, EC 2.4.1.391)

Pathways:
Phosphotransferase system (PTS) (map02060)

Comment:
Generic compound in reaction hierarchy

Cross-references:
PubChem: 4924
ChEBI: 35436
